L-valine biosynthesis in Synechococcus sp. (strain RCC307)

Class: Amino-acid biosynthesis

Sub-pathway: L-valine from pyruvate
Step 2 of 4: Ketol-acid reductoisomerase (NADP(+)), gene ilvC (SynRCC307_0594), UniProt A5GRI8, EC 1.1.1.86
  (2R)-2,3-dihydroxy-3-methylbutanoate + NADP(+) = (2S)-2-acetolactate + NADPH + H(+) [RHEA:22068]
  (2R,3R)-2,3-dihydroxy-3-methylpentanoate + NADP(+) = (S)-2-ethyl-2-hydroxy-3-oxobutanoate + NADPH + H(+) [RHEA:13493]
  Cofactors: Mg(2+)
  Evidence for the pathway: by sequence model
Step 3 of 4: Dihydroxy-acid dehydratase, gene ilvD (SynRCC307_1248), UniProt A5GTE2, EC 4.2.1.9
  (2R)-2,3-dihydroxy-3-methylbutanoate => 3-methyl-2-oxobutanoate + H2O [RHEA:24809]
  (2R,3R)-2,3-dihydroxy-3-methylpentanoate => (S)-3-methyl-2-oxopentanoate + H2O [RHEA:27694]
  Cofactors: [2Fe-2S] cluster, Mg(2+)
  Function: Functions in the biosynthesis of branched-chain amino acids. Catalyzes the dehydration of (2R,3R)-2,3-dihydroxy-3-methylpentanoate (2,3-dihydroxy-3-methylvalerate) into 2-oxo-3-methylpentanoate (2-oxo-3-methylvalerate) and of (2R)-2,3-dihydroxy-3-methylbutanoate (2,3-dihydroxyisovalerate) into 2-oxo-3-methylbutanoate (2-oxoisovalerate), the penultimate precursor to L-isoleucine and L-valine, respectively.
  Evidence for the pathway: by sequence model
